SynGO synapse annotation of Stxbp5
Organism: Mus musculus
Type: Gene Ontology causal activity model
Rationale: immuno-EM shows accumulation of the endogenous protein and expressed tomosyn-1 (which was shown to colocalize with endogenous at the LM level), iin presynaptic terminals. Experimental description: M&M
Gene products: Stxbp5

Annotated activities:
1. activity of Stxbp5 [PMID 28746398]
   occurs in: presynapse (part of hippocampal formation) [PMID 28746398]